RXRB
Type: protein
Organism: Homo sapiens
Identifier: P28702
Protein name: Retinoic acid receptor RXR-beta

Targets:
1. RXRB up-regulates NR1H2 by binding. PMID 14993927
2. RXRB up-regulates NR2F1 by binding. PMID 10900149
3. RXRB up-regulates NR2F2 by binding. PMID 10900149
4. RXRB up-regulates NR4A2 by binding. PMID 9636132
5. RXRB up-regulates NRIP1 by binding. PMID 12403842
6. RXRB up-regulates PPARA by binding. PMID 11237216
7. RXRB up-regulates PPARD by binding. PMID 11237216
8. RXRB up-regulates PPARG by binding. PMID 11237216, PMID 10882139
9. RXRB up-regulates RAR (protein family) by binding. PMID 1310351
10. RXRB up-regulates RARA by binding. PMID 1310351
11. RXRB up-regulates RARB by binding. PMID 1310351
12. RXRB up-regulates RARG by binding. PMID 1310351
13. RXRB up-regulates the activity of THR (protein family) by binding. PMID 10976919
14. RXRB up-regulates THR (protein family) by binding. PMID 10976919
15. RXRB up-regulates THRA by binding. PMID 10976919
16. RXRB up-regulates THRB by binding. PMID 10976919
17. RXRB increases the expression of RARB by transcriptional regulation (indirect). PMID 1310351